superpathway of L-lysine, L-threonine and L-methionine biosynthesis II

Organisms with evidence: Corynebacterium glutamicum ATCC 13032, Bacillus subtilis, Escherichia coli str. K-12 substr. MG1655, Methanocaldococcus jannaschii, Arabidopsis thaliana, Halomonas elongata DSM 2581, Vibrio cholerae, Nitratidesulfovibrio vulgaris, Homo sapiens, Saccharomyces cerevisiae, Corynebacterium striatum, Streptococcus anginosus, Ruegeria pomeroyi DSS-3, Roseovarius nubinhibens ISM, Corynebacterium sp., Gallus gallus, Fusobacterium nucleatum, Salmonella enterica subsp. enterica serovar Typhimurium str. LT2, Corynebacterium glutamicum, Bacillus licheniformis, Glycine max, Mycobacterium tuberculosis H37Rv, Haemophilus influenzae, Solanum tuberosum, Catharanthus roseus
Source: MetaCyc
The source copy stores no step order; order and directions below are inferred from shared metabolites.

Steps:
1. L-aspartate + ATP => L-aspartyl-4-phosphate + ADP (EC 2.7.2.4; ASPARTATEKIN-RXN)
   enzyme: aspartokinase [Corynebacterium glutamicum], encoded by lysCβ (Cgl0251)
   enzyme: aspartate kinase I [Bacillus subtilis], encoded by dapG (BSU16760); inhibited by meso-diaminopimelate; located in cytosol
   enzyme: aspartate kinase [Escherichia coli], encoded by thrA (b0002); activated by L-homoserine; inhibited by L-threonine (competitive), L-lysine
   enzyme: aspartate kinase [Methanocaldococcus jannaschii], encoded by MJ0571; cofactors: Mg2+; inhibited by L-threonine (competitive)
   enzyme: aspartate kinase [Escherichia coli], encoded by lysC (b4024); inhibited by L-lysine (allosteric), S-(2-aminoethyl)-L-cysteine, L-leucine; located in cytosol
   enzyme: aspartate kinase [Escherichia coli], encoded by metL (b3940); located in cytosol
   enzyme: aspartate kinase [Arabidopsis thaliana], encoded by AK3 (At3g02020)
   enzyme: aspartate kinase II [Bacillus subtilis], encoded by lysCβ (BSU28470); activated by ammonium, K+; inhibited by L-lysine (noncompetitive)
   enzyme: aspartokinase [Halomonas elongata DSM 2581], encoded by lysC (E1V8H0)
   enzyme: aspartate kinase III [Bacillus subtilis], encoded by yclM (BSU03790); activated by L-threonine (allosteric); inhibited by L-lysine (noncompetitive)
2. L-aspartyl-4-phosphate + NADPH + H+ <=> L-aspartate 4-semialdehyde + phosphate + NADP+ (EC 1.2.1.11; ASPARTATE-SEMIALDEHYDE-DEHYDROGENASE-RXN)
   enzyme: aspartate-semialdehyde dehydrogenase [Methanocaldococcus jannaschii], encoded by asd (MJ0205)
   enzyme: aspartate semialdehyde dehydrogenase [Arabidopsis thaliana], encoded by AT1G14810 (Q8VYI4)
   enzyme: aspartate-β-semialdehyde dehydrogenase [Vibrio cholerae], encoded by asd (VC_2036)
   enzyme: aspartate-semialdehyde dehydrogenase [Halomonas elongata DSM 2581], encoded by asd (E1VB58); inhibited by formaldehyde
   enzyme: aspartate-semialdehyde dehydrogenase [Escherichia coli], encoded by asd (b3433); inhibited by glutathione, boric acid, 5,5'-dithio-bis-2-nitrobenzoate, ammonium, Na+, L-2-amino-4-oxo-5-chloropentanoate (competitive), K+, iodoacetate (noncompetitive), p-hydroxymercuribenzoate (noncompetitive), tris, N-ethylmaleimide (noncompetitive), L-cystine; located in cytosol
   enzyme: aspartate semialdehyde dehydrogenase [Bacillus subtilis], encoded by asd (BSU16750)
3. L-aspartate 4-semialdehyde + NAD(P)H + H+ => L-homoserine + NAD(P)+ (EC 1.1.1.3; HOMOSERDEHYDROG-RXN)
   enzyme: homoserine dehydrogenase [Escherichia coli], encoded by thrA (b0002); activated by L-threonine (allosteric), ATP, K+; inhibited by L-2-amino-4-oxo-5-chloropentanoate
   enzyme: homoserine dehydrogenase [Escherichia coli], encoded by metL (b3940); located in cytosol
4. L-homoserine + ATP => H+ + O-phospho-L-homoserine + ADP (EC 2.7.1.39; HOMOSERKIN-RXN)
   enzyme: homoserine kinase [Arabidopsis thaliana], encoded by hsk (At2g17265); cofactors: K+, Mg2+; located in chloroplast
   enzyme: homoserine kinase [Escherichia coli], encoded by thrB (b0003); cofactors: K+, Mg2+; inhibited by L-cysteine (competitive), L-lysine (noncompetitive), L-homoserine, 2-aminobutanoate (competitive), 2-chloro-L-alanine (competitive), L-homocysteine (competitive), L-threonine (competitive); located in cytosol
   enzyme: homoserine kinase [Methanocaldococcus jannaschii], encoded by thrB (MJ1104); cofactors: Mg2+; inhibited by L-threonine (competitive)
   enzyme: homoserine kinase [Desulfovibrio vulgaris], encoded by thrB (B8DPL9)
5. L-cysteine + O-phospho-L-homoserine => L-cystathionine + phosphate (EC 2.5.1.48; CYSPH-RXN)
   enzyme: cystathionine γ-synthase [Arabidopsis thaliana], encoded by CGS1 (At3g01120); cofactors: pyridoxal 5'-phosphate; inhibited by D,L-propargylglycine (irreversible), L-methionine
6. L-cystathionine => 2-aminoprop-2-enoate + L-homocysteine (EC 4.4.1.8; RXN-15131)
   enzyme: L-cystathione β-lyase, gene not recorded
7. 2-aminoprop-2-enoate => 2-iminopropanoate (RXN-15124; spontaneous)
   enzyme: Cystine lyase CORI3 [Arabidopsis thaliana], encoded by CORI3 (At4g23600)
   enzyme: Cystathionine gamma-lyase [Homo sapiens], encoded by CTH (P32929)
   enzyme: Putative cystathionine beta-lyase [Saccharomyces cerevisiae], encoded by IRC7 (YFR055W); located in cytoplasm
   enzyme: Cystathionine beta-lyase [Saccharomyces cerevisiae], encoded by STR3 (YGL184C); located in peroxisomal membrane
   enzyme: Cysteine-S-conjugate beta-lyase [Corynebacterium striatum], encoded by metC (Q64HC5)
   enzyme: enzyme [Streptococcus anginosus], encoded by lcd (Q8L0M8)
   enzyme: Kynurenine--oxoglutarate transaminase 3 [Homo sapiens], encoded by CCBL2 (Q6YP21)
   enzyme: Kynurenine--oxoglutarate transaminase 1 [Homo sapiens], encoded by CCBL1 (Q16773)
   enzyme: Cystathionine beta-lyase, chloroplastic [Arabidopsis thaliana], encoded by CBL1 (At3g57050)
   enzyme: Cysteine synthase B [Escherichia coli], encoded by cysM (b2421); located in cytosol
   enzyme: Cysteine synthase A [Escherichia coli], encoded by cysK (b2414); located in cytosol
   enzyme: L-cysteate sulfo-lyase [Ruegeria pomeroyi], encoded by cuyA (SPOA0158)
   enzyme: L-cysteate sulfo-lyase [Roseovarius nubinhibens], encoded by cuyA (ISM_09626)
   enzyme: D-cysteine desulfhydrase [Escherichia coli], encoded by dcyD (b1919); located in cytosol
   enzyme: L-serine dehydratase/L-threonine deaminase [Homo sapiens], encoded by SDS (P20132)
   enzyme: Serine dehydratase-like [Homo sapiens], encoded by SDSL (Q96GA7)
   enzyme: L-threonine dehydratase catabolic TdcB [Escherichia coli], encoded by tdcB (b3117); located in cytosol
   enzyme: enzyme [Corynebacterium sp.], encoded by sdaA (Q8NQ09)
   enzyme: L-serine dehydratase TdcG [Escherichia coli], encoded by tdcG (b4471)
   enzyme: L-serine dehydratase 1 [Escherichia coli], encoded by sdaA (b1814); located in cytosol
   enzyme: L-serine dehydratase 2 [Escherichia coli], encoded by sdaB (b2797)
   enzyme: D-serine dehydratase [Escherichia coli], encoded by dsdA (b2366); located in cytosol
   enzyme: D-serine dehydratase [Gallus gallus], encoded by chDSD (A9CP13)
   enzyme: enzyme [Fusobacterium nucleatum], encoded by cdl (Q8L0X3)
   enzyme: Protein MalY [Escherichia coli], encoded by malY (b1622); located in cytosol
   enzyme: Cystathionine beta-lyase MetC [Escherichia coli], encoded by metC (b3008); located in cytosol
   enzyme: UPF0597 protein YhaM [Escherichia coli], encoded by cyuA (b4470); located in cytosol
   enzyme: Tryptophanase [Escherichia coli], encoded by tnaA (b3708); located in cytosol
8. 2-iminopropanoate + H2O => pyruvate + ammonium (EC 3.5.99.10; RXN-15127; spontaneous)
   enzyme: 2-iminopropanoate deaminase [Salmonella enterica], encoded by ridA (STM4458)
9. pyruvate + L-aspartate 4-semialdehyde => (2S,4S)-4-hydroxy-2,3,4,5-tetrahydrodipicolinate + H2O + H+ (EC 4.3.3.7; DIHYDRODIPICSYN-RXN)
   enzyme: 4-hydroxy-tetrahydrodipicolinate synthase [Corynebacterium glutamicum], encoded by dapA (Cgl1971)
   enzyme: 4-hydroxy-tetrahydrodipicolinate synthase [Bacillus licheniformis], encoded by dapA (Q65JG7)
   enzyme: dihydrodipicolinate synthase [Bacillus subtilis], encoded by dapA (BSU16770); located in cytosol
   enzyme: 4-hydroxy-tetrahydrodipicolinate synthase [Escherichia coli], encoded by dapA (b2478); inhibited by 3-bromopyruvate (competitive), succinate semialdehyde (competitive), 2-oxopimelate (irreversible), dipicolinate (competitive), L-lysine (mixed), hydroxypyruvate, S-(2-aminoethyl)-L-cysteine; located in cytosol
   enzyme: 4-hydroxy-tetrahydrodipicolinate synthase, gene not recorded; inhibited by L-lysine (competitive)
   enzyme: 4-hydroxy-tetrahydrodipicolinate synthase [Glycine max], encoded by DapA; located in plastid
   follows step 2
10. (2S,4S)-4-hydroxy-2,3,4,5-tetrahydrodipicolinate + NAD(P)H + H+ => (S)-2,3,4,5-tetrahydrodipicolinate + NAD(P)+ + H2O (EC 1.17.1.8; RXN-14014)
   enzyme: 4-hydroxy-tetrahydrodipicolinate reductase [Corynebacterium glutamicum], encoded by dapB (Cgl1973)
   enzyme: 4-hydroxy-tetrahydrodipicolinate reductase, gene not recorded; inhibited by dipicolinate (competitive), NADP+
   enzyme: 4-hydroxy-tetrahydrodipicolinate reductase [Bacillus subtilis], encoded by dapB (BSU22490); cofactors: FMN; inhibited by Cu2+, Fe3+, Cd2+, dipicolinate (noncompetitive), o-phenanthroline
   enzyme: 4-hydroxy-tetrahydrodipicolinate reductase [Mycobacterium tuberculosis], encoded by dapB (Rv2773c)
   enzyme: 4-hydroxy-tetrahydrodipicolinate reductase [Escherichia coli], encoded by dapB (b0031); inhibited by NADP+ (competitive); located in cytosol
11. (S)-2,3,4,5-tetrahydrodipicolinate + L-glutamate + H2O + H+ <=> L,L-diaminopimelate + 2-oxoglutarate (EC 2.6.1.83; RXN-7737)
   enzyme: L,L-diaminopimelate aminotransferase [Methanocaldococcus jannaschii], encoded by dapL (MJ1391); cofactors: pyridoxal 5'-phosphate
   enzyme: L,L-diaminopimelate aminotransferase [Arabidopsis thaliana], encoded by DAP (At4g33680); cofactors: pyridoxal 5'-phosphate; located in chloroplast stroma
12. L,L-diaminopimelate <=> meso-diaminopimelate (EC 5.1.1.7; DIAMINOPIMEPIM-RXN)
   enzyme: diaminopimelate epimerase [Escherichia coli], encoded by dapF (b3809); inhibited by (2R,3R,6S)-3-fluoro-2,6-diaminopimelate (competitive), 2-(4-amino-4-carboxybutyl)aziridine-2-carboxylate (irreversible), (2R,3S,6S)-3-fluoro-2,6-diaminopimelate (competitive), (2S,3S,6S)-3-fluoro-2,6-diaminopimelate (competitive), N-hydroxy DAP (competitive), N-amino DAP, (2R,3S,6S)-2,6-diamino-3-hydroxy-diaminopimelate (competitive), 4-methylene diaminopimelate (noncompetitive), (2S,3R,6S)-2,6-diamino-3-hydroxydiaminopimelate (competitive), (2S,3R,6S)-3-fluoro-2,6-diaminopimelate (competitive), a lanthionine isomer (competitive), 3-chlorodiaminopimelate (competitive); located in cytosol
   enzyme: diaminopimelate epimerase, gene not recorded
   enzyme: diaminopimelate epimerase, gene not recorded; activated by 2,3-bis(sulfanyl)propan-1-ol
   enzyme: diaminopimelate epimerase [Haemophilus influenzae], encoded by dapF
   enzyme: diaminopimelate epimerase [Bacillus subtilis], encoded by dapF
13. meso-diaminopimelate + H+ => L-lysine + CO2 (EC 4.1.1.20; DIAMINOPIMDECARB-RXN)
   enzyme: diaminopimelate decarboxylase [Bacillus subtilis], encoded by lysA (BSU23380); cofactors: pyridoxal 5'-phosphate; inhibited by L-lysine (competitive)
   enzyme: diaminopimelate decarboxylase [Arabidopsis thaliana], encoded by AT3G14390 (At3g14390), AT5G11880 (At5g11880)
   enzyme: diaminopimelate decarboxylase [Escherichia coli], encoded by lysA (b2838); cofactors: pyridoxal 5'-phosphate; activated by 2,3-bis(sulfanyl)propan-1-ol; inhibited by 1,2-diaminopropanoate (competitive), penicillamine, L-lysine, L-glutamate (competitive), L-cystine (competitive), alpha-aminopimelate (competitive); located in cytosol
14. 5-methyltetrahydropteroyl tri-L-glutamate + L-homocysteine => tetrahydropteroyl tri-L-glutamate + L-methionine (EC 2.1.1.14; HOMOCYSMET-RXN)
   enzyme: 5-methyltetrahydropteroyltriglutamate:homocysteine S-methyltransferase, gene not recorded (protein methionine synthase)
   enzyme: methionine synthase [Arabidopsis thaliana], encoded by AtMS2 (At3g03780); located in cytosol
   enzyme: cobalamin-independent homocysteine transmethylase [Escherichia coli], encoded by metE (b3829); cofactors: Zn2+; inhibited by EDTA, 5-methyl-tetrahydropteroyl-α-glutamylglutamate, pteroyl-γ-glutamyl-γ-glutamylglutamate (competitive), tetrahydropteroyl-α-glutamylglutamate (competitive); located in cytosol
   enzyme: cobalamin-independent homocysteine transmethylase [Bacillus subtilis], encoded by metE (BSU13180)
   enzyme: cobalamin-independent methionine synthase [Corynebacterium glutamicum], encoded by metE (Cgl1139)
   enzyme: homocysteine methyltransferase [Saccharomyces cerevisiae], encoded by met6 (YER091C)
   enzyme: methionine synthase, gene not recorded; inhibited by phosphate, EDTA
   enzyme: methionine synthase, gene not recorded
   enzyme: cobalamin-independent homocysteine transmethylase [Solanum tuberosum], encoded by StMS1
   enzyme: cobalamin-independent homocysteine transmethylase [Arabidopsis thaliana], encoded by AtMS1; located in cytosol
   enzyme: cobalamin-independent homocysteine transmethylase [Catharanthus roseus], encoded by metE; located in cytosol
   follows step 6
15. O-phospho-L-homoserine + H2O => phosphate + L-threonine (EC 4.2.3.1; THRESYN-RXN)
   enzyme: threonine synthase [Escherichia coli], encoded by thrC (b0004); cofactors: pyridoxal 5'-phosphate; inhibited by 4-phosphooxy-L-threonine; located in cytosol
   enzyme: threonine synthase [Methanocaldococcus jannaschii], encoded by thrC (MJ1465); cofactors: pyridoxal 5'-phosphate
   follows step 4

Genes (54): lysCβ, dapG, thrA, MJ0571, lysC, metL, AK3, yclM, asd, AT1G14810, hsk, thrB, CGS1, CORI3, CTH, IRC7, STR3, metC, lcd, CCBL2, CCBL1, CBL1, cysM, cysK, cuyA, dcyD, SDS, SDSL, tdcB, sdaA, tdcG, sdaB, dsdA, chDSD, cdl, malY, cyuA, tnaA, ridA, dapA, DapA, dapB, dapL, DAP, dapF, lysA, AT3G14390, AT5G11880, AtMS2, metE, met6, StMS1, AtMS1, thrC

Identifier: PWY-724
Pathway class: Amino Acid Biosynthesis
Sub-pathways: L-lysine biosynthesis VI; L-homoserine biosynthesis; L-methionine biosynthesis II; L-threonine biosynthesis
Expected taxonomic range: Viridiplantae
Key reactions: homoserine kinase; cystathionine gamma-synthase; diaminopimelate epimerase; L,L-diaminopimelate aminotransferase
